SMARCD2 (SWI/SNF related, matrix associated, actin dependent regulator of chromatin, subfamily d, member 2)
Signalling relations curated in SPIKE. Organism: Homo sapiens.

Member of: SWI/SNF (complex)
Upstream: ATM regulates (effect not stated) SMARCD2 by phosphorylation
Interacts with: UNKL (Y2H) [PMID 20148946]; ACTL6A (Y2H) [PMID 17145710]; XRN1 (Y2H) [PMID 15231747]; RELB (Y2H) [PMID 14743216, 17145710]; GRB2 [PMID 17474147]